N-acetylneuraminate lyase (gene NPL, UniProt Q9DCJ9, HMDBP14195); also called NALase, N-acetylneuraminate pyruvate-lyase, N-acetylneuraminic acid aldolase, Sialate lyase, Sialate-pyruvate lyase, Sialic acid aldolase, Sialic acid lyase

Organism: Mus musculus
EC: 4.1.3.3
Specific function: Catalyzes the cleavage of N-acetylneuraminic acid (sialic acid) to form pyruvate and N-acetylmannosamine via a Schiff base intermediate. It prevents sialic acids from being recycled and returning to the cell surface. Involved in the N-glycolylneuraminic acid (Neu5Gc) degradation pathway.
Domains: DHDPS (PF00701)

Reactions
reaction R01811 (experimental data)

Associated metabolites
Schiff base

Pathways
Amino sugar and nucleotide sugar metabolism (map00520); N-acetylneuraminate degradation

Gene Ontology
Biological process: N-acetylneuraminate catabolic process; carbohydrate metabolic process
Cellular component: cytoplasm
Molecular function: identical protein binding; N-acetylneuraminate lyase activity

References
PMID 15489334, PMID 16141072, PMID 21183079, PMID 22692205